MTPAP (Homo sapiens): relations recorded in Comparative Toxicogenomics Database
Gene-to-gene relations here were derived automatically, often by joining two papers through a shared chemical. They need not mean that one gene acts on the other.

MTPAP has its expression controlled by NOG [PMID 27188386].
MTPAP is affected by 4,4'-sulfonyldiphenol [PMID 31945527]; Lactic Acid [PMID 30851411]; Resveratrol [PMID 23557933]; all-trans-retinoic acid [PMID 33167477]; aristolochic acid A [PMID 33212167]; benzo[a]pyrene [PMID 27901495, 30157460]; benzo[a]pyrene diol epoxide I [PMID 19150397, 20018196]; bisphenol A [PMID 29275510]; cyclosporin A [PMID 25562108]; dorsomorphin [PMID 27188386]; formaldehyde [PMID 20655997, 23649840]; ivermectin [PMID 32959892]; mercury dichloride [PMID 27188386]; methylmercury chloride [PMID 27188386]; ozone [PMID 35430440]; paracetamol [PMID 25704631]; phenylmercury acetate [PMID 26272509, 27188386]; ribonucleotide; sodium arsenite [PMID 28589171]; sunitinib [PMID 31533062]; testosterone [PMID 33359661]; thimerosal [PMID 27188386]; valproic acid [PMID 23179753, 25979313]; vorinostat [PMID 27188386]; zoledronic acid [PMID 20977926].